# two-component system, NtrC family, sensor histidine kinase GlrK
KEGG ortholog K07711
Symbol: glrK, qseE
EC: 2.7.13.3

Pathways:
- Two-component system (map02020)
- Quorum sensing (map02024)

Functional classification:
- KEGG Orthology (KO) > Brite Hierarchies > Protein families: metabolism > Protein kinases
- KEGG Orthology (KO) > Brite Hierarchies > Protein families: signaling and cellular processes > Two-component system
- Enzymes > 2. Transferases > 2.7  Transferring phosphorus-containing groups > 2.7.13  Protein-histidine kinases > 2.7.13.3  histidine kinase
- Protein kinases > Histidine kinases > NtrC family
- Two-component system > NtrC family > GlrK-GlrR (amino sugar metabolism)

Genes in model organisms:
- Escherichia coli K-12 MG1655: glrK

Cross-references:
- COG: COG0642
- GO: 0000155

References:
- Reading NC et al. A novel two-component signaling system that activates transcription of an enterohemorrhagic Escherichia coli effector involved in remodeling of host actin. J Bacteriol 189:2468-76 (2007) doi:10.1128/JB.01848-06
- Psakis G et al. Signaling kinetics of cyanobacterial phytochrome Cph1, a light regulated histidine kinase. Biochemistry 50:6178-88 (2011) doi:10.1021/bi200612d
